OLIG1 (oligodendrocyte transcription factor 1)
Signalling relations curated in SPIKE. Organism: Homo sapiens.

- Interacts with: PER3 [PMID 18160645]